Beta-hexosaminidase subunit alpha (gene HEXA, UniProt P06865, HMDBP00872); also called Beta-N-acetylhexosaminidase subunit alpha, Hexosaminidase subunit A, N-acetyl-beta-glucosaminidase subunit alpha

Organism: Homo sapiens
Type: enzyme
EC: 3.2.1.52
Location: Lysosome
General function: Involved in beta-N-acetylhexosaminidase activity
Specific function: Responsible for the degradation of GM2 gangliosides, and a variety of other molecules containing terminal N-acetyl hexosamines, in the brain and other tissues. The form B is active against certain oligosaccharides. The form S has no measurable activity.
Domains: Glyco_hydro_20 (PF00728), Glyco_hydro_20b (PF02838)

Reactions:
reaction R07809 (experimental data)

Pathways:
Amino sugar and nucleotide sugar metabolism (map00520); Amino Sugar Metabolism (SMP00045); G(M2)-Gangliosidosis: Variant B, Tay-sachs disease (SMP00534); Glycosaminoglycan degradation (map00531); Glycosphingolipid biosynthesis - ganglio series (map00604); Glycosphingolipid biosynthesis - globo and isoglobo series (map00603); Lysosome (map04142); Other glycan degradation (map00511); Salla Disease/Infantile Sialic Acid Storage Disease (SMP00240); Sialuria or French Type Sialuria (SMP00216); Tay-Sachs Disease (SMP00390)

Associated metabolites:
LacCer(d18:1/12:0); LacCer(d18:1/24:1(15Z)); LacCer(d18:1/26:1(17Z)); LacCer(d18:1/26:0); LacCer(d18:1/25:0); Chitobiose; N-Acetyl-D-glucosamine; Water; Ganglioside GM3 (d18:1/12:0); Ganglioside GM3 (d18:1/9Z-18:1); Ganglioside GM3 (d18:1/16:0); Ganglioside GM3 (d18:1/18:0); Ganglioside GM3 (d18:1/20:0); Ganglioside GM3 (d18:1/22:0); Ganglioside GM3 (d18:1/24:1(15Z)); Ganglioside GM3 (d18:1/26:1(17Z))); Ganglioside GM3 (d18:1/26:0); Ganglioside GM3 (d18:1/24:0); Ganglioside GM3 (d18:1/25:0); Trihexosylceramide (d18:1/12:0); Trihexosylceramide (d18:1/9Z-18:1); Trihexosylceramide (d18:1/16:0); Trihexosylceramide (d18:1/18:0); Trihexosylceramide (d18:1/20:0); Trihexosylceramide (d18:1/22:0); Trihexosylceramide (d18:1/24:1(15Z)); Trihexosylceramide (d18:1/26:1(17Z)); Trihexosylceramide (d18:1/24:0); Trihexosylceramide (d18:1/25:0); Ganglioside GA2 (d18:1/12:0); Ganglioside GA2 (d18:1/9Z-18:1); Ganglioside GA2 (d18:1/16:0); Ganglioside GA2 (d18:1/18:0); Ganglioside GA2 (d18:1/20:0); Ganglioside GA2 (d18:1/22:0); Ganglioside GA2 (d18:1/24:1(15Z)); Ganglioside GA2 (d18:1/26:1(17Z)); Ganglioside GA2 (d18:1/26:0); Ganglioside GA2 (d18:1/24:0); Ganglioside GA2 (d18:1/25:0); Ganglioside GM2 (d18:1/12:0); Ganglioside GM2 (d18:1/9Z-18:1); Ganglioside GM2 (d18:1/16:0); Ganglioside GM2 (d18:1/18:0); Ganglioside GM2 (d18:1/22:0); Ganglioside GM2 (d18:1/24:1(15Z)); Ganglioside GM2 (d18:1/26:1(17Z)); Ganglioside GM2 (d18:1/26:0); Ganglioside GM2 (d18:1/24:0); Ganglioside GM2 (d18:1/25:0); Tetrahexosylceramide (d18:1/12:0); LacCer(d18:1/16:0); LacCer(d18:1/18:0); LacCer(d18:1/22:0); LacCer(d18:1/24:0); N-Acetyl-b-D-galactosamine; Ganglioside GM2; Ganglioside GM3

Gene Ontology:
Biological process: carbohydrate metabolic process; cell death; myelination; phospholipid metabolic process; hyaluronan catabolic process; neuromuscular process controlling balance; keratan sulfate catabolic process; sensory perception of sound; glycosphingolipid metabolic process; chondroitin sulfate catabolic process; lysosome organization; lipid storage; sexual reproduction; ganglioside catabolic process; cell morphogenesis involved in neuron differentiation; neuromuscular process controlling posture; skeletal system development; adult walking behavior
Cellular component: membrane; lysosomal lumen
Function: cation binding; hydrolase activity, acting on glycosyl bonds; ion binding; binding; catalytic activity; hydrolase activity; hydrolase activity, hydrolyzing o-glycosyl compounds; hexosaminidase activity; beta-n-acetylhexosaminidase activity
Molecular function: beta-N-acetylhexosaminidase activity; cation binding; protein heterodimerization activity
Process: carbohydrate metabolic process; primary metabolic process; metabolic process

References:
PMID 19159218, PMID 15489334, PMID 17974005, PMID 3013851, PMID 2965147, PMID 2971395, PMID 8673609, PMID 1825792, PMID 2933746, PMID 2952641, PMID 1833974, PMID 1533633, PMID 8652542, PMID 9090523, PMID 2970528, PMID 2522679, PMID 2144098, PMID 1837283, PMID 1532289, PMID 1384323, PMID 1302612, PMID 1301189, PMID 1301190, PMID 7902672, PMID 8490625, PMID 8445615, PMID 7951261, PMID 7837766, PMID 7717398, PMID 8581357, PMID 7898712, PMID 8757036, PMID 9150157, PMID 9338583, PMID 9375850, PMID 9401008, PMID 9603435, PMID 14566483